Relations of Homo sapiens ATXN8OS in Comparative Toxicogenomics Database, through Pathway Commons

ATXN8OS is affected by aflatoxin B1 [PMID 27153756]; bisphenol A [PMID 31601247]; sodium arsenite [PMID 28589171].